deoxynivalenol
Salmo salar, Comparative Toxicogenomics Database, MeSH C007262

Deoxynivalenol results in decreased secretion of protein:
- ALB (PMID 30179646)

Effects on cell and tissue processes:
- deoxynivalenol results in decreased cholesterol homeostasis, in Blood (PMID 30179646)
- [deoxynivalenol results in decreased cholesterol homeostasis] which results in decreased abundance of Cholesterol, in Blood (PMID 30179646)
- deoxynivalenol results in decreased feeding behavior (PMID 30179646)
- deoxynivalenol results in decreased homeostasis of number of cells, in Blood (PMID 30179646)
- deoxynivalenol results in decreased multicellular organismal homeostasis, in Body Regions (PMID 30179646)
- deoxynivalenol results in increased negative regulation of adaptive immune response, in Blood (PMID 30179646)
- deoxynivalenol results in increased negative regulation of alkaline phosphatase activity, in Blood (PMID 30179646)
- deoxynivalenol results in increased negative regulation of bile acid secretion, in Blood (PMID 30179646)
- deoxynivalenol results in increased negative regulation of multicellular organism growth, in Body Regions (PMID 30179646)
- deoxynivalenol results in increased positive regulation of organ growth, in Liver (PMID 30179646)
- deoxynivalenol results in decreased triglyceride homeostasis, in Blood (PMID 30179646)
- [deoxynivalenol results in decreased triglyceride homeostasis] which results in decreased abundance of Triglycerides, in Blood (PMID 30179646)
